A compound

Properties
Formula: C5H10O5
Exact mass: 150.0528
Mol weight: 150.1299

Reactions
D-Apiose <=> this compound (R12665, EC 5.3.1.36)
ATP + this compound <=> ADP + Apulose 4-phosphate (R12792, EC 2.7.1.233)

Name of this compound: Apulose
KEGG compound C22309
Also called: 1,3,4-Trihydroxy-3-(hydroxymethyl)butan-2-one
